Category: Heme
Organism: Homo sapiens
Source: UniProt keyword, keyword

Members (129):
- ADGB, CAT, CBS, COX5A, CYB561, CYB561A3, CYB561D1, CYB561D2, CYB5A, CYB5B, CYB5D1, CYB5R4, CYBA, CYBB, CYBRD1, CYC1, CYCS, CYGB, CYP11A1, CYP11B1, CYP11B2, CYP17A1, CYP19A1, CYP1A1, CYP1A2, CYP1B1, CYP20A1, CYP21A2, CYP24A1, CYP26A1, CYP26B1, CYP26C1, CYP27A1, CYP27B1, CYP27C1, CYP2A13, CYP2A6, CYP2A7, CYP2B6, CYP2C18, CYP2C19, CYP2C8, CYP2C9, CYP2D6, CYP2D7, CYP2E1, CYP2F1, CYP2G1P, CYP2J2, CYP2R1
- CYP2S1, CYP2U1, CYP2W1, CYP39A1, CYP3A4, CYP3A43, CYP3A5, CYP3A7, CYP46A1, CYP4A11, CYP4A22, CYP4B1, CYP4F11, CYP4F12, CYP4F2, CYP4F22, CYP4F3, CYP4F8, CYP4V2, CYP4X1, CYP4Z1, CYP51A1, CYP7A1, CYP7B1, CYP8B1, DGCR8, EPX, FA2H, FADS2B, FRRS1, GUCY1B1, GUCY1B2, HBA2, HBB, HBD, HBE1, HBG1, HBG2, HBM, HBQ1, HBZ, HCCS, HMOX1, HMOX2, HPX, IDO1, IDO2, LPO, MB, MPO
- MT-CO1, MT-CYB, NENF, NGB, NOS1, NOS2, NOS3, NOX1, NOX3, NPAS2, NR1D1, NR1D2, PTGIS, PTGS1, PTGS2, PXDN, PXDNL, RSAD1, SDHC, SDHD, STEAP1, STEAP2, STEAP3, STEAP4, SUOX, TBXAS1, TDO2, THAP4, TPO